Pyruvic Acid
Lamellidens marginalis, Comparative Toxicogenomics Database, MeSH D019289

Effects on cell and tissue processes:
- [Metals, Heavy results in increased transaminase activity] which results in increased chemical synthesis of Pyruvic Acid, in Muscles (PMID 28537033)
- [Water Pollutants, Chemical results in increased transaminase activity] which results in increased chemical synthesis of Pyruvic Acid, in Muscles (PMID 28537033)
